TRM3 (SGD:S000002270)
Organism: Saccharomyces cerevisiae S288C
Type: Gene Ontology causal activity model

Annotated activities:
- TRM3 acts in tRNA nucleoside ribose methylation (part of cellular response to oxidative stress) [mutant phenotype: PMID 32053677]
- TRM3 acts in tRNA methylation [direct assay: PMID 9917067]
- TRM3 has tRNA (guanine) methyltransferase activity [direct assay: PMID 9917067]
Other statements:
- TRM3 (located in cytoplasm) [high throughput direct assay: PMID 14562095]